taurine degradation III

Organisms with evidence: Klebsiella oxytoca
Source: MetaCyc

Reaction steps:
1. taurine + 2-oxoglutarate <=> L-glutamate + sulfoacetaldehyde (EC 2.6.1.55; RXN-2301)
   enzyme: taurine:2-oxoglutarate aminotransferase [Klebsiella oxytoca], encoded by toa (D3UB67)
   enzyme: taurine:α-ketoglutarate aminotransferase, gene not recorded; cofactors: pyridoxal 5'-phosphate; inhibited by Hg2+, L-cycloserine, hydroxylamine

Genes (1): toa

Identifier: TAURINEDEG-PWY
Pathway class: Taurine Degradation
Expected taxonomic range: Bacteria
